Type: small molecule
Organism: Homo sapiens

Targets:
1. [this small molecule] up-regulates the activity of MC1R by chemical activation. PMID 31160049
2. [this small molecule] up-regulates the activity of MC3R by chemical activation. PMID 31160049
3. [this small molecule] up-regulates the activity of MC4R by chemical activation. PMID 31160049
4. [this small molecule] up-regulates the activity of MC5R by chemical activation. PMID 31160049

Regulator: MSH release-inhibiting hormone
Identifier: CID:56842142